Crosstalk between the GPCR and JAK2-STAT5 signaling pathways
Regulation of the JAK2-STAT5 Pathway by Signaling Molecules in the Mammary Gland. Min Tian, et al. Front Cell Dev Biol. 2020;8:604896. PMC7705115, F2

Crosstalk between the GPCR and JAK2-STAT5 signaling pathways. AC, adenylyl cyclase; cAMP, cellular adenosine 3’,5’-cyclic monophosphate; GPCR, G protein-coupled receptor; JAK2, Janus kinase 2; PKA, protein kinase A; PKC, protein kinase C; PlrR, prolactin receptor; PTP1B, protein-tyrosine phosphatase 1B; STAT5, signal transducers and activators of transcription 5.
